Phospholipid metabolism: steps and enzymes across species

Class: Phospholipid metabolism. Curated in 16 organisms.

Members:
- Tafazzin (EC 2.3.1.-), 10 proteins: a 1-acyl-sn-glycero-3-phosphate + a 1,2-diacyl-sn-glycero-3-phospho-(1'-sn-glycerol) = 1-acyl-sn-glycero-3-phospho-(1'-sn-glycerol) + a 1,2-diacyl-sn-glycero-3-phosphate; 1-hexadecanoyl-2-(9Z,12Z-octadecadienoyl)-sn-glycero-3-phospho-(1'-sn-glycerol) + 1-(9Z-octadecenoyl)-sn-glycero-3-phosphate = 1-(9Z)-octadecenoyl-2-(9Z,12Z)-octadecadienoyl-sn-glycero-3-phosphate + 1-hexadecanoyl-sn-glycero-3-phospho-(1'-sn-glycerol); 1'-[1,2-diacyl-sn-glycero-3-phospho],3'-[1-acyl-sn-glycero-3-phospho]-glycerol + a 1,2-diacyl-sn-glycero-3-phosphocholine = a cardiolipin + a 1-acyl-sn-glycero-3-phosphocholine; 1-hexadecanoyl-2-(9Z,12Z-octadecadienoyl)-sn-glycero-3-phosphocholine + 1-hexadecanoyl-sn-glycero-3-phosphocholine = 2-(9Z,12Z-octadecadienoyl)-sn-glycero-3-phosphocholine + 1,2-dihexadecanoyl-sn-glycero-3-phosphocholine; 1,2-di-(9Z-octadecenoyl)-sn-glycero-3-phosphocholine + 1-hexadecanoyl-sn-glycero-3-phosphocholine = 1-hexadecanoyl-2-(9Z-octadecenoyl)-sn-glycero-3-phosphocholine + 1-(9Z-octadecenoyl)-sn-glycero-3-phosphocholine
- Calcium-independent phospholipase A2-gamma (EC 3.1.1.-, 3.1.1.5), 4 proteins: a 1,2-diacyl-sn-glycero-3-phosphocholine + H2O = a 1-acyl-sn-glycero-3-phosphocholine + a fatty acid + H(+); a 1,2-diacyl-sn-glycero-3-phosphocholine + H2O = a 2-acyl-sn-glycero-3-phosphocholine + a fatty acid + H(+); a 1,2-diacyl-sn-glycero-3-phosphoethanolamine + H2O = a 1-acyl-sn-glycero-3-phosphoethanolamine + a fatty acid + H(+); a 1-O-(1Z-alkenyl)-2-acyl-sn-glycero-3-phosphocholine + H2O = a 1-O-(1Z-alkenyl)-sn-glycero-3-phosphocholine + a fatty acid + H(+); a 1-acyl-sn-glycero-3-phosphocholine + H2O = sn-glycerol 3-phosphocholine + a fatty acid + H(+); 1-acyl-2-(9Z,12Z)-octadecadienoyl-sn-glycero-3-phosphocholine + H2O = a 1-acyl-sn-glycero-3-phosphocholine + (9Z,12Z)-octadecadienoate + H(+); 1-acyl-2-(5Z,8Z,11Z,14Z-eicosatetraenoyl)-sn-glycero-3-phosphocholine + H2O = a 1-acyl-sn-glycero-3-phosphocholine + (5Z,8Z,11Z,14Z)-eicosatetraenoate + H(+); 1-hexadecanoyl-2-(5Z,8Z,11Z,14Z-eicosatetraenoyl)-sn-glycero-3-phosphocholine + H2O = 1-hexadecanoyl-sn-glycero-3-phosphocholine + (5Z,8Z,11Z,14Z)-eicosatetraenoate + H(+); 1-octadecanoyl-2-(9Z-octadecenoyl)-sn-glycero-3-phosphocholine + H2O = 1-octadecanoyl-sn-glycero-3-phosphocholine + (9Z)-octadecenoate + H(+); 1-hexadecanoyl-2-(9Z-octadecenoyl)-sn-glycero-3-phosphocholine + H2O = 1-hexadecanoyl-sn-glycero-3-phosphocholine + (9Z)-octadecenoate + H(+); 1-hexadecanoyl-2-(9Z,12Z-octadecadienoyl)-sn-glycero-3-phosphocholine + H2O = (9Z,12Z)-octadecadienoate + 1-hexadecanoyl-sn-glycero-3-phosphocholine + H(+); 1-acyl-2-(9Z,12Z)-octadecadienoyl-sn-glycero-3-phosphoethanolamine + H2O = a 1-acyl-sn-glycero-3-phosphoethanolamine + (9Z,12Z)-octadecadienoate + H(+); 1-acyl-2-(5Z,8Z,11Z,14Z)-eicosatetraenoyl-sn-glycero-3-phosphoethanolamine + H2O = a 1-acyl-sn-glycero-3-phosphoethanolamine + (5Z,8Z,11Z,14Z)-eicosatetraenoate + H(+); 1-hexadecanoyl-2-(5Z,8Z,11Z,14Z-eicosatetraenoyl)-sn-glycero-3-phosphoethanolamine + H2O = 1-hexadecanoyl-sn-glycero-3-phosphoethanolamine + (5Z,8Z,11Z,14Z)-eicosatetraenoate + H(+); 1-hexadecanoyl-2-(5Z,8Z,11Z,14Z-eicosatetraenoyl)-sn-glycero-3-phosphocholine + H2O = 2-(5Z,8Z,11Z,14Z)-eicosatetraenoyl-sn-glycero-3-phosphocholine + hexadecanoate + H(+); 1-octadecanoyl-2-(9Z-octadecenoyl)-sn-glycero-3-phosphocholine + H2O = 2-(9Z-octadecenoyl)-sn-glycero-3-phosphocholine + octadecanoate + H(+); 1-hexadecanoyl-2-(4Z,7Z,10Z,13Z,16Z,19Z-docosahexaenoyl)-sn-glycero-3-phosphocholine + H2O = 2-(4Z,7Z,10Z,13Z,16Z,19Z-docosahexaenoyl)-sn-glycero-3-phosphocholine + hexadecanoate + H(+); 1-O-(1Z)-hexadecenyl-2 (5Z,8Z,11Z,14Z)-eicosatetraenoyl-sn-glycero-3-phosphocholine + H2O = 1-(1Z-hexadecenyl)-sn-glycero-3-phosphocholine + (5Z,8Z,11Z,14Z)-eicosatetraenoate + H(+); 1-O-(1Z-hexadecenyl)-2-(9Z-octadecenoyl)-sn-glycero-3-phosphocholine + H2O = 1-(1Z-hexadecenyl)-sn-glycero-3-phosphocholine + (9Z)-octadecenoate + H(+); 1-hexadecanoyl-sn-glycero-3-phosphocholine + H2O = sn-glycerol 3-phosphocholine + hexadecanoate + H(+); 1',3'-bis-[1,2-di-(9Z,12Z-octadecadienoyl)-sn-glycero-3-phospho]-glycerol + H2O = 1'-[1,2-di-(9Z,12Z-octadecadienoyl)-sn-glycero-3-phospho]-3'-[1-(9Z,12Z-octadecadienoyl)-sn-glycero-3-phospho]-glycerol + (9Z,12Z)-octadecadienoate + H(+); 1'-[1-acyl-2-(9-hydroxy-(10E,12Z)-octadecadienoyl)-sn-glycero-3-phospho]-3'-[1,2-diacyl-sn-glycero-3-phospho]-glycerol + H2O = 9-hydroxy-(10E,12Z)-octadecadienoate + 1'-[1,2-diacyl-sn-glycero-3-phospho],3'-[1-acyl-sn-glycero-3-phospho]-glycerol + H(+)
- Sphingomyelin synthase-related protein 1 (EC 2.7.8.-, 3.1.4.62), 2 proteins: a 1,2-diacyl-sn-glycero-3-phosphoethanolamine + H2O = phosphoethanolamine + a 1,2-diacyl-sn-glycerol + H(+); an N-acylsphing-4-enine + a 1,2-diacyl-sn-glycero-3-phosphoethanolamine = an N-acylsphing-4-enine 1-phosphoethanolamine + a 1,2-diacyl-sn-glycerol; an N-acylsphinganine + a 1,2-diacyl-sn-glycero-3-phosphoethanolamine = an N-acylsphinganine-1-phosphoethanolamine + a 1,2-diacyl-sn-glycerol; an N-acyl-(4R)-4-hydroxysphinganine + a 1,2-diacyl-sn-glycero-3-phosphoethanolamine = an N-acyl-(4R)-4-hydroxysphinganine-1-phosphoethanolamine + a 1,2-diacyl-sn-glycerol; N-hexadecanoylsphinganine + a 1,2-diacyl-sn-glycero-3-phosphoethanolamine = N-hexadecanoyl-sphinganine-1-phosphoethanolamine + a 1,2-diacyl-sn-glycerol; N-hexadecanoyl-(4R)-hydroxysphinganine + a 1,2-diacyl-sn-glycero-3-phosphoethanolamine = N-hexadecanoyl-(4R)-hydroxysphinganine-1-phosphoethanolamine + a 1,2-diacyl-sn-glycerol
- Lyso-ornithine lipid O-acyltransferase (EC 2.3.1.270, 2.3.1.n4), 1 protein: a lyso-ornithine lipid + a fatty acyl-[ACP] = an N(2)-[(3R)-3-(acyloxy)acyl]-L-ornithine lipid + holo-[ACP]; a fatty acyl-[ACP] + a 1-acyl-sn-glycero-3-phosphate = a 1,2-diacyl-sn-glycero-3-phosphate + holo-[ACP]
- Phospholipase A1 verutoxin-1 (EC 3.1.1.32, 3.1.1.5), 1 protein: a 1,2-diacyl-sn-glycero-3-phosphocholine + H2O = a 2-acyl-sn-glycero-3-phosphocholine + a fatty acid + H(+); 1-(9Z-octadecenoyl)-2-hexadecanoyl-sn-glycero-3-phosphocholine + H2O = 2-hexadecanoyl-sn-glycero-3-phosphocholine + (9Z)-octadecenoate + H(+); a 1-acyl-sn-glycero-3-phosphocholine + H2O = sn-glycerol 3-phosphocholine + a fatty acid + H(+)
- Phospholipase A1 verutoxin-2a (EC 3.1.1.32, 3.1.1.5), 1 protein: a 1,2-diacyl-sn-glycero-3-phosphocholine + H2O = a 2-acyl-sn-glycero-3-phosphocholine + a fatty acid + H(+); 1-(9Z-octadecenoyl)-2-hexadecanoyl-sn-glycero-3-phosphocholine + H2O = 2-hexadecanoyl-sn-glycero-3-phosphocholine + (9Z)-octadecenoate + H(+); a 1-acyl-sn-glycero-3-phosphocholine + H2O = sn-glycerol 3-phosphocholine + a fatty acid + H(+)
- Phospholipase A1 verutoxin-2b (EC 3.1.1.32, 3.1.1.5), 1 protein: a 1,2-diacyl-sn-glycero-3-phosphocholine + H2O = a 2-acyl-sn-glycero-3-phosphocholine + a fatty acid + H(+); 1-(9Z-octadecenoyl)-2-hexadecanoyl-sn-glycero-3-phosphocholine + H2O = 2-hexadecanoyl-sn-glycero-3-phosphocholine + (9Z)-octadecenoate + H(+); a 1-acyl-sn-glycero-3-phosphocholine + H2O = sn-glycerol 3-phosphocholine + a fatty acid + H(+)
- Phospholipid-inositol phosphatase (EC 3.1.3.-), 1 protein: a 1,2-diacyl-sn-glycero-3-phospho-(1D-myo-inositol-5-phosphate) + H2O = a 1,2-diacyl-sn-glycero-3-phospho-(1D-myo-inositol) + phosphate; 1,2-dioctanoyl-sn-glycero-3-phospho-(1D-myo-inositol-5-phosphate) + H2O = 1,2-dioctanoyl-sn-glycero-3-phospho-(1D-myo-inositol) + phosphate; 1-O-alkyl-2-acyl-sn-glycero-3-phospho-(1'-myo-inositol-5'-phosphate) + H2O = 1-O-alkyl-2-acyl-sn-glycero-3-phospho-1D-myo-inositol + phosphate
- Taffazin (EC 2.3.1.-), 1 protein: a 1-acyl-sn-glycero-3-phosphate + a 1,2-diacyl-sn-glycero-3-phospho-(1'-sn-glycerol) = 1-acyl-sn-glycero-3-phospho-(1'-sn-glycerol) + a 1,2-diacyl-sn-glycero-3-phosphate; 1-hexadecanoyl-2-(9Z,12Z-octadecadienoyl)-sn-glycero-3-phospho-(1'-sn-glycerol) + 1-(9Z-octadecenoyl)-sn-glycero-3-phosphate = 1-(9Z)-octadecenoyl-2-(9Z,12Z)-octadecadienoyl-sn-glycero-3-phosphate + 1-hexadecanoyl-sn-glycero-3-phospho-(1'-sn-glycerol); 1'-[1,2-diacyl-sn-glycero-3-phospho],3'-[1-acyl-sn-glycero-3-phospho]-glycerol + a 1,2-diacyl-sn-glycero-3-phosphocholine = a cardiolipin + a 1-acyl-sn-glycero-3-phosphocholine; 1-hexadecanoyl-2-(9Z,12Z-octadecadienoyl)-sn-glycero-3-phosphocholine + 1-hexadecanoyl-sn-glycero-3-phosphocholine = 2-(9Z,12Z-octadecadienoyl)-sn-glycero-3-phosphocholine + 1,2-dihexadecanoyl-sn-glycero-3-phosphocholine; 1,2-di-(9Z-octadecenoyl)-sn-glycero-3-phosphocholine + 1-hexadecanoyl-sn-glycero-3-phosphocholine = 1-hexadecanoyl-2-(9Z-octadecenoyl)-sn-glycero-3-phosphocholine + 1-(9Z-octadecenoyl)-sn-glycero-3-phosphocholine
- 1-acylglycerol-3-phosphate O-acyltransferase PNPLA3 (EC 2.3.1.51, 3.1.1.4, 3.1.1.3), 1 protein: a 1-acyl-sn-glycero-3-phosphate + an acyl-CoA = a 1,2-diacyl-sn-glycero-3-phosphate + CoA; a triacylglycerol + H2O = a diacylglycerol + a fatty acid + H(+); a 1-acylglycerol + a 1,3-diacylglycerol = a triacylglycerol + glycerol; a 1-acylglycerol + a 1,2-diacylglycerol = a triacylglycerol + glycerol; 2 a 1-acylglycerol = a 1,2-diacylglycerol + glycerol; 1-(9Z-octadecenoyl)-sn-glycero-3-phosphate + (9Z)-octadecenoyl-CoA = 1,2-di-(9Z-octadecenoyl)-sn-glycero-3-phosphate + CoA; 1-(9Z-octadecenoyl)-sn-glycero-3-phosphate + hexadecanoyl-CoA = 1-(9Z)-octadecenoyl-2-hexadecanoyl-sn-glycero-3-phosphate + CoA; 1-(9Z-octadecenoyl)-sn-glycero-3-phosphate + (9Z,12Z)-octadecadienoyl-CoA = 1-(9Z)-octadecenoyl-2-(9Z,12Z)-octadecadienoyl-sn-glycero-3-phosphate + CoA; 1-(9Z-octadecenoyl)-sn-glycero-3-phosphate + (5Z,8Z,11Z,14Z)-eicosatetraenoyl-CoA = 1-(9Z)-octadecenoyl-2-(5Z,8Z,11Z,14Z)-eicosatetraenoyl-sn-glycero-3-phosphate + CoA; 2 1-(9Z-octadecenoyl)-glycerol = 1,2-di-(9Z-octadecenoyl)-glycerol + glycerol; 1-(9Z-octadecenoyl)-glycerol + 1,2-di-(9Z-octadecenoyl)-glycerol = 1,2,3-tri-(9Z-octadecenoyl)-glycerol + glycerol; 1-(9Z-octadecenoyl)-glycerol + 1,3-di-(9Z-octadecenoyl)-glycerol = 1,2,3-tri-(9Z-octadecenoyl)-glycerol + glycerol; 1,2,3-tri-(9Z-octadecenoyl)-glycerol + H2O = 1,3-di-(9Z-octadecenoyl)-glycerol + (9Z)-octadecenoate + H(+); a 1,2-diacyl-sn-glycero-3-phosphocholine + H2O = a 1-acyl-sn-glycero-3-phosphocholine + a fatty acid + H(+)
- 1-acylglycerol-3-phosphate O-acyltransferase Pnpla3 (EC 2.3.1.51, 3.1.1.4, 3.1.1.3), 1 protein: a 1-acyl-sn-glycero-3-phosphate + an acyl-CoA = a 1,2-diacyl-sn-glycero-3-phosphate + CoA; a triacylglycerol + H2O = a diacylglycerol + a fatty acid + H(+); a 1-acylglycerol + a 1,3-diacylglycerol = a triacylglycerol + glycerol; a 1-acylglycerol + a 1,2-diacylglycerol = a triacylglycerol + glycerol; 2 a 1-acylglycerol = a 1,2-diacylglycerol + glycerol; 1-(9Z-octadecenoyl)-sn-glycero-3-phosphate + (9Z)-octadecenoyl-CoA = 1,2-di-(9Z-octadecenoyl)-sn-glycero-3-phosphate + CoA; 1-(9Z-octadecenoyl)-sn-glycero-3-phosphate + hexadecanoyl-CoA = 1-(9Z)-octadecenoyl-2-hexadecanoyl-sn-glycero-3-phosphate + CoA; 1-(9Z-octadecenoyl)-sn-glycero-3-phosphate + (9Z,12Z)-octadecadienoyl-CoA = 1-(9Z)-octadecenoyl-2-(9Z,12Z)-octadecadienoyl-sn-glycero-3-phosphate + CoA; 1-(9Z-octadecenoyl)-sn-glycero-3-phosphate + (5Z,8Z,11Z,14Z)-eicosatetraenoyl-CoA = 1-(9Z)-octadecenoyl-2-(5Z,8Z,11Z,14Z)-eicosatetraenoyl-sn-glycero-3-phosphate + CoA; 2 1-(9Z-octadecenoyl)-glycerol = 1,2-di-(9Z-octadecenoyl)-glycerol + glycerol; 1-(9Z-octadecenoyl)-glycerol + 1,2-di-(9Z-octadecenoyl)-glycerol = 1,2,3-tri-(9Z-octadecenoyl)-glycerol + glycerol; 1-(9Z-octadecenoyl)-glycerol + 1,3-di-(9Z-octadecenoyl)-glycerol = 1,2,3-tri-(9Z-octadecenoyl)-glycerol + glycerol; 1,2,3-tri-(9Z-octadecenoyl)-glycerol + H2O = 1,3-di-(9Z-octadecenoyl)-glycerol + (9Z)-octadecenoate + H(+); a 1,2-diacyl-sn-glycero-3-phosphocholine + H2O = a 1-acyl-sn-glycero-3-phosphocholine + a fatty acid + H(+)
- 1-acylglycerol-3-phosphate O-acyltransferase YihG (EC 2.3.1.51), 1 protein: a 1-acyl-sn-glycero-3-phosphate + an acyl-CoA = a 1,2-diacyl-sn-glycero-3-phosphate + CoA
